TYRO3 (TYRO3 protein tyrosine kinase)
Signalling relations curated in SPIKE. Organism: Homo sapiens.

Member of: RTKs (family)
Interacts with: FYN (IP) [PMID 16713569]